D-Allose 6-phosphate (cpd01901) in ModelSEED biochemistry

formula C6H11O9P, charge -2, mass 259.0; SMILES O=C[C@@H](O)[C@@H](O)[C@@H](O)[C@@H](O)COP(=O)([O-])[O-]; InChIKey VFRROHXSMXFLSN-MOJAZDJTSA-L

Synonyms: aldehydo-D-allose 6-phosphate; aldehydo-D-allose-6-P; D-allose-6-P; D-allose-6-phosphate

KEGG C02962; MetaCyc D-ALLOSE-6-PHOSPHATE; BiGG all6p

Formed in:
- ATP + D-Allose <=> ADP + H+ + D-Allose 6-phosphate (rxn02552, EC 2.7.1.55)
Consumed in:
- D-Allose 6-phosphate <=> Allulose 6-phosphate (rxn08113, EC 5.3.1.-)